Cck (MGI:MGI:88297)
Organism: Mus musculus
Type: Gene Ontology causal activity model

Annotated activities:
- Cck acts causally upstream of or within neuron migration (occurs in nasal pit epithelium; results in movement of neuron) [direct assay: PMID 15152034]
- Cck acts causally upstream of or within eating behavior [direct assay: PMID 15374756]
- Cck acts causally upstream of or within axonogenesis (occurs in neuron; occurs in nasal pit epithelium) [direct assay: PMID 15152034]
- Cck has neuropeptide hormone activity; occurs in gut [direct assay: PMID 15374756]
- Cck has protein binding; input Cckbr; occurs in pancreas [physical interaction: PMID 8876222]
- Cck has protein binding; input Cckbr; occurs in brain [physical interaction: PMID 8876222]
Other statements:
- Cck (located in axon (part of neuron; part of nasal pit epithelium)) [direct assay: PMID 15152034]